MNXR176267: RXN-12104.c

Reaction: an epoxyqueuosine34 in tRNA = tRNAs-with-queuosine
Not balanced or not checked.

The same reaction in each source database:
- ModelSEED rxn22390 (RXN-12104.c): tRNAs-containing-epoxy-quenosine = tRNAs-with-queuosine
